AUTS2: pathway-derived functional interactions
Reactome functional interaction network. Organism: Homo sapiens.

AUTS2 is acted on by [expression control] BATF, EP300, HDAC2, NANOG, YY1.
AUTS2 is functionally linked, without direction, to [same complex] CSNK2A1, CSNK2A2, CSNK2B, PCGF5, RING1, RNF2, RYBP, YAF2.